Regulator: PAK
Type: protein family
Organism: Homo sapiens
Identifier: SIGNOR-PF13
Members: PAK1, PAK2

Targets:
- PAK (protein family) up-regulates MAP2K1 by phosphorylation at Ser298. PMID 16129686
- PAK (protein family) up-regulates MEK1/2 (protein family) by phosphorylation. PMID 16129686
- PAK (protein family) down-regulates the activity of MYLK by phosphorylation. PMID 10748018
- PAK (protein family) down-regulates NF2 by phosphorylation. PMID 18071304
- PAK (protein family) down-regulates the activity of VIM by phosphorylation. PMID 11895474
- PAK (protein family) acts, with unknown effect, on SYN1 by phosphorylation. PMID 12237306